fenamiphos
Mus musculus, Comparative Toxicogenomics Database, MeSH C002698

Interactions in context:
- fenamiphos binds to and results in increased phosphorylation of and results in decreased activity of ACHE protein (PMID 17402711)
- fenamiphos binds to and results in increased activity of NR1I2 protein (PMID 21115097, 33049310)
- fenamiphos binds to and results in increased activity of PPARG protein (PMID 33049310)
